Relations of Homo sapiens NAA10 in PhosphoSitePlus, through Pathway Commons

NAA10 has its phosphorylation controlled by MTOR [PMID 18669648, 19413330, 21659604, 21712546, 22067460, 22424773 and 2 more].